Enzyme: rhamnogalacturonan exolyase
EC 4.2.2.24
Class: Lyases > Carbon-oxygen lyases > Acting on polysaccharides
Systematic name: alpha-L-rhamnopyranosyl-(1->4)-alpha-D-galactopyranosyluronate exolyase
Also called: YesX

[Reaction]
* Exotype eliminative cleavage of alpha-L-rhamnopyranosyl-(1->4)-alpha-D-galactopyranosyluronic acid bonds of rhamnogalacturonan I oligosaccharides containing alpha-L-rhamnopyranose at the reducing end and 4-deoxy-4,5-unsaturated D-galactopyranosyluronic acid at the non-reducing end. The products are the disaccharide 2-O-(4-deoxy-beta-L-threo-hex-4-enopyranuronosyl)-alpha-L-rhamnopyranose and the shortened rhamnogalacturonan oligosaccharide containing one 4-deoxy-4,5-unsaturated D-galactopyranosyluronic acid at the non-reducing end.

[Comment]
* The enzyme is part of the degradation system for rhamnogalacturonan I in Bacillus subtilis strain 168.

[Orthologs]
* rhamnogalacturonan exolyase (yesX, K18198)

[History]
* EC 4.2.2.24 created 2011

[References]
* Ochiai A et al. Structural determinants responsible for substrate recognition and mode of action  in family 11 polysaccharide lyases. J Biol Chem 284:10181-9 (2009) PMID:19193638
* Ochiai A et al. Plant cell wall degradation by saprophytic Bacillus subtilis strains: gene clusters responsible for rhamnogalacturonan depolymerization. Appl Environ Microbiol 73:3803-13 (2007) PMID:17449691
